Relations of Homo sapiens HMGA1 in PhosphoSitePlus, through Pathway Commons

HMGA1 has its phosphorylation controlled by CDK1 [PMID 2168176, 11145960, 16752910, 17924679, 17960875, 18234856 and 43 more]; CDK2 [PMID 16752910, 17924679, 17960875, 18669648, 18847512, 19276368 and 34 more]; CSNK2A1 [PMID 2806554, 11145960, 15302935, 15835918, 16083285, 16602700 and 64 more]; HIPK2 [PMID 2168176, 11145960, 16752910, 17924679, 17960875, 18234856 and 43 more].